N-methylquipazine
Mus musculus, Comparative Toxicogenomics Database, MeSH C109625

N-methylquipazine analog results in increased activity of protein:
- Taar1 (PMID 19725810)

Interactions in context:
- [N-methylquipazine analog results in increased activity of TAAR1 protein] which results in increased abundance of Cyclic AMP (PMID 19725810)
